Increase, Endothelial Dysfunction leads to Infiltration, Inflammatory cells
Key event relationship 3373, AOP-Wiki
Upstream event: Increase, Endothelial Dysfunction
Downstream event: Infiltration, Inflammatory cells

Part of:
- Activation of reactive oxygen species leading the atherosclerosis (AOP 462)